Roles of E3 ligases in Hepatocellular carcinoma
The roles of E3 ligases in Hepatocellular carcinoma. Zongdong Yu, et al. Am J Cancer Res. 2022;12(3):1179-1214. PMC8984888, F1

A. Overview of the ubiquitin-proteasome system and the E3 ligase family. Ubiquitin attaches to proteins through a cascade reaction involving E1, E2 and E3 ligases. E3s attaches ubiquitin through specific lysine residues, which determine the fate of the protein after ubiquitin coupling. Among them, K48, K11 and K29 mainly mediate the degradation of substrates via 26s proteasome pathway; while K63, K6, K27 and K33 are primarily involved in the regulation of some cellular processes such as signal transduction, transcriptional regulation, growth response, DNA repair and replication, etc. B. The classification of E3 ligases. Based on its structural and biochemical characteristics, E3s are classified into three major isoforms: the truly interesting novel genes (RING), C-terminus of E6-associated proteins (HECT), and RING homology-in-between-RING (RBR) E3s.
